N-carbamoyl-L-valine + H2O + 2 H(+) = L-valine + NH4(+) + CO2
Rhea reaction RHEA:83915

Left side:
- N-carbamoyl-L-valine [N-carbamoyl-L-valinate]: CHEBI:233497; formula C6H11N2O3, charge -1; SMILES CC(C)[C@H](NC(N)=O)C(=O)[O-]
- H2O [water]: CHEBI:15377; formula H2O, charge 0; SMILES O
- 2 x H(+) [hydron]: CHEBI:15378; formula H, charge 1; SMILES [H+]
Right side:
- L-valine [L-valine zwitterion]: CHEBI:57762; formula C5H11NO2, charge 0; SMILES CC(C)[C@H]([NH3+])C(=O)[O-]
- NH4(+) [ammonium]: CHEBI:28938; formula H4N, charge 1; SMILES [NH4+]
- CO2 [carbon dioxide]: CHEBI:16526; formula CO2, charge 0; SMILES O=C=O
Reaction SMILES (left to right): CC(C)[C@H](NC(N)=O)C(=O)[O-].[H]O[H].[H+].[H+]>>CC(C)[C@H]([NH3+])C(=O)[O-].[H][N+]([H])([H])[H].O=C=O
Status: approved, chemically balanced.
Gene Ontology function: GO:0050538 N-carbamoyl-L-amino-acid hydrolase activity
Specific form of: an N-carbamoyl-L-alpha-amino acid + H2O + 2 H(+) = an L-alpha-amino acid + NH4(+) + CO2 (RHEA:17581)

Enzymes curated in Swiss-Prot (1 proteins, 1 organisms):
- Rhizobium meliloti (Ensifer meliloti) (Sinorhizobium meliloti): hyuC, N-carbamoyl-L-amino-acid amidohydrolase (Q6DTN4; physiological direction left-to-right; experimental; PMID:16254442)

Literature: PMID:16254442
